# solute carrier family 39 (zinc transporter), member 8
KEGG ortholog K14714
Symbol: SLC39A8, ZIP8

[Pathways]
* Ferroptosis (map04216)
* Alzheimer disease (map05010)
* Parkinson disease (map05012)

[Diseases]
* Congenital disorders of glycosylation type II (H00119)

[Functional classification]
* KEGG Orthology (KO) > Brite Hierarchies > Protein families: signaling and cellular processes > Transporters
* Transporters > Solute carrier family (SLC) > SLC39: Metal ion transporter

[Genes in model organisms]
* Homo sapiens (human): SLC39A8
* Mus musculus (house mouse): Slc39a8
* Rattus norvegicus (rat): Slc39a8
* Danio rerio (zebrafish): slc39a8

[Cross-references]
* GO: 0005385
* TC: 2.A.5.4.8 2.A.5.4.15

[References]
* Begum NA et al. Mycobacterium bovis BCG cell wall and lipopolysaccharide induce a novel gene, BIGM103, encoding a 7-TM protein: identification of a new protein family having Zn-transporter and Zn-metalloprotease signatures. Genomics 80:630-45 (2002) doi:10.1006/geno.2002.7000
